Reaction: (9Z)-hexadecenoate (MNXM1107900) + H(+) (MNXM1) + a soluble [acyl-carrier protein] (MNXM740695) = O-(S-9Z-hexadecenoylpantetheine-4'-phosphoryl)-L-serine residue (MNXM5881) + H2O (WATER)
Mass and charge balanced.
Compounds:
- (9Z)-hexadecenoate (MNXM1107900; chebi:32372), C16H29O2, charge -1, SMILES CCCCCC/C=C\CCCCCCCC(=O)[O-]
- H(+) (MNXM1; mnx:PROTON), H, charge 1, SMILES [H+]
- a soluble [acyl-carrier protein] (MNXM740695; metacycM:ACP), C14H25N3O8PS*2, charge -1, SMILES [*]N[C@@H](COP(=O)([O-])OCC(C)(C)[C@@H](O)C(=O)NCCC(=O)NCCS)C([*])=O
- O-(S-9Z-hexadecenoylpantetheine-4'-phosphoryl)-L-serine residue (MNXM5881; chebi:83989), C30H53N3O9PS*2, charge -1, SMILES [*]N[C@@H](COP(=O)([O-])OCC(C)(C)[C@@H](O)C(=O)NCCC(=O)NCCSC(=O)CCCCCCC/C=C\CCCCCC)C([*])=O
- H2O (WATER; mnx:WATER), H2O, charge 0, SMILES [H]O[H]

The same reaction in each source database:
- MetaCyc: a palmitoleoyl-[acp] + H2O => palmitoleate + a soluble [acyl-carrier protein] + H+

Names: oleoyl-[acyl-carrier-protein] hydrolase
EC numbers: 3.1.2.14 (oleoyl-[acyl-carrier-protein] hydrolase)
Source identifiers: MetaCyc RXN-9550
MetaNetX MNXR122855
